Possible reasons for increased permeability of host cell membrane

Organism: Plasmodium falciparum 3D7
Source: Malaria Parasite Metabolic Pathways (MPMP)

Category: Physiology > Permeability of the membrane of the infected RBC

Proteins in the map:
- CLAG3.1: PF3D7_0302500 (cytoadherence linked asexual protein 3.1)
- CLAG3.2: PF3D7_0302200 (cytoadherence linked asexual protein 3.2)
- CTR1: PF3D7_1439000 (copper transporter, CTR1)
- CuTP (EC 3.6.3.4): PF3D7_0904900 (copper-transporting ATPase)
- HlyIII: PF3D7_1455400 (hemolysin III)
- RhopH2: PF3D7_0929400 (high molecular weight rhoptry protein 2)
- RhopH3: PF3D7_0905400 (high molecular weight rhoptry protein 3)
